Relations of Homo sapiens ANOS1 in Comparative Toxicogenomics Database, through Pathway Commons
Gene-to-gene relations here were derived automatically, often by joining two papers through a shared chemical. They need not mean that one gene acts on the other.

ANOS1 has its expression controlled by NOG [PMID 27188386].
ANOS1 is affected by 4,4'-sulfonyldiphenol [PMID 31601247]; 5-aza-2'-deoxycytidine [PMID 19151715, 23300844]; aflatoxin B1 [PMID 30157460]; all-trans-retinoic acid [PMID 21934132, 23724009]; benzo[a]pyrene [PMID 22316170, 27901495]; butanal [PMID 26079696]; calcitriol [PMID 16002434]; carbamazepine [PMID 25979313]; cisplatin [PMID 23300844]; cyclosporin A [PMID 27989131]; dimethylarsinous acid [PMID 23876855]; dorsomorphin [PMID 27188386]; ethyl methanesulfonate [PMID 23649840]; fonofos [PMID 22847954]; lead(0) [PMID 19921347]; methyl methanesulfonate [PMID 23649840]; methylmercury chloride [PMID 28001369]; nickel atom [PMID 24768652, 25583101]; panobinostat [PMID 26272509, 27188386]; paracetamol [PMID 26690555]; parathion [PMID 22847954]; phenylmercury acetate [PMID 26272509, 27188386]; progesterone [PMID 21795739]; sodium arsenite [PMID 34032870]; terbufos [PMID 22847954].
ANOS1 is affected by trichostatin A [PMID 24935251, 26272509, 27188386]; urethane [PMID 28818685]; valproic acid [PMID 23179753, 24383497, 25979313, 26272509, 27188386, 29154799]; vorinostat [PMID 26272509, 27188386].
ANOS1 is in a complex with FGF2; FGFR1 [PMID 19696444].